Pathway figure: Sirt1 determined the switch of myeloid-derived suppressor cell (MDSC) differentiation into M1 or M2 MDSCs
Paper: Intercellular interplay between Sirt1 signalling and cell metabolism in immune cell biology. Xi Chen, et al. Immunology. 2015 Aug;145(4):455-467. PMC4515126, Figure 2

Caption: Sirt1 determined the switch of myeloid-derived suppressor cell (MDSC) differentiation into M1 or M2 MDSCs. In MDSCs, Sirt1 deficiency directs a specific switch to the M1 lineage when cells enter the periphery from bone marrow, decreasing suppressive function in favour of a pro-inflammatory M1 phenotype with more NO, tumour necrosis factor-α and IL-12. Glycolytic activation through the mammalian target of rapamycin (mTOR)-HIF1α pathway was required for differentiation to the M1 phenotype, which conferred higher tumoricidal activity.
